Kinetic measurements of one enzymatic reaction
Enterococcus faecalis: dihydrofolate reductase (EC 1.5.1.3).
  forward direction; rate law Michaelis-Menten; pH 6.3, 25 °C; concentration(Dihydropteroyltriglutamate) 0 to 6.7e-05 M, Km(Dihydropteroyltriglutamate) 4e-05 M, concentration(Dihydropteroyltriglutamate) 6.7e-05 M

Reaction: H+ + NADPH + Dihydropteroyltriglutamate <-> NADP+ + 5,6,7,8-Tetrahydropteroyltriglutamate (SABIO-RK)